Thrombocyte differentiation enabled by gp9 Drer
Organism: Danio rerio
Type: Gene Ontology causal activity model
Gene products: gp9

Activities:
1. activity of gp9 [mutant phenotype: PMID 34407604]
   is causally upstream of or within thrombocyte differentiation [mutant phenotype: PMID 34407604]

2. activity of gp9 [mutant phenotype: PMID 34407604]
   is causally upstream of or within regulation of blood coagulation [mutant phenotype: PMID 34407604]